Curated chemical-gene interactions, Comparative Toxicogenomics Database
Organism: Homo sapiens

The compound results in decreased activity of protein:
- ACHE (PMID 26210933)

Interactions in context:
- the compound inhibits the reaction [cyclohexyl methylphosphonofluoridate results in decreased activity of ACHE protein] (PMID 26210933)
- the compound inhibits the reaction [Paraoxon results in decreased activity of ACHE protein] (PMID 26210933)
- the compound inhibits the reaction [tabun results in decreased activity of ACHE protein] (PMID 26210933)

Compound: 1,4-bis(4-hydroxyiminomethylpyridinium)butane dibromide (MeSH C515196)
